Spermidine biosynthesis in Aquifex aeolicus (strain VF5)

Class: Amine and polyamine biosynthesis

Sub-pathway: spermidine from putrescine
Step 1 of 1: Polyamine aminopropyltransferase 1, gene speE1 (aq_062), UniProt O66473, EC 2.5.1.16
  S-adenosyl 3-(methylsulfanyl)propylamine + putrescine = S-methyl-5'-thioadenosine + spermidine + H(+) [RHEA:12721]
  Location: Cytoplasm
  Evidence for the pathway: by sequence model
Step 1 of 1: Polyamine aminopropyltransferase 2, gene speE2 (aq_1350), UniProt O67365, EC 2.5.1.16
  S-adenosyl 3-(methylsulfanyl)propylamine + putrescine = S-methyl-5'-thioadenosine + spermidine + H(+) [RHEA:12721]
  Location: Cell membrane; Multi-pass membrane protein
  Evidence for the pathway: by sequence model
